3-deoxy-D-manno-octulosonate biosynthesis in Chlamydia trachomatis serovar L2 (strain ATCC VR-902B / DSM 19102 / 434/Bu)

Class: Carbohydrate biosynthesis

Sub-pathway: 3-deoxy-D-manno-octulosonate from D-ribulose 5-phosphate
Step 2 of 3: 2-dehydro-3-deoxyphosphooctonate aldolase, gene kdsA (CTL0024), UniProt B0B8N1, EC 2.5.1.55
  D-arabinose 5-phosphate + phosphoenolpyruvate + H2O = 3-deoxy-alpha-D-manno-2-octulosonate-8-phosphate + phosphate [RHEA:14053]
  Location: Cytoplasm
  Evidence for the pathway: by sequence model
